kallidin, des-Arg(10)-
Rattus norvegicus, Comparative Toxicogenomics Database, MeSH C052787

Kallidin, des-Arg(10)- results in decreased activity of protein:
- Bdkrb1 (PMID 21430409)

Interactions in context:
- bradykinin, Lys-Leu(8)-desArg(9)- inhibits the reaction [[kallidin, des-Arg(10)- binds to and results in increased activity of BDKRB1 protein] which results in increased abundance of Calcium] (PMID 22554775)
- Indomethacin inhibits the reaction [[kallidin, des-Arg(10)- binds to and results in increased activity of BDKRB1 protein] which results in increased abundance of Calcium] (PMID 22554775)
- [kallidin, des-Arg(10)- binds to and results in increased activity of BDKRB1 protein] which results in increased abundance of Calcium (PMID 22554775)
- [kallidin, des-Arg(10)- results in decreased activity of BDKRB1 protein] which results in decreased susceptibility to Enalapril (PMID 21430409)
- kallidin, des-Arg(10)- binds to and results in increased activity of BDKRB2 protein (PMID 29775649)
- [kallidin, des-Arg(10)- binds to and results in increased activity of BDKRB2 protein] which results in increased chemical synthesis of Nitric Oxide (PMID 29775649)
- [kallidin, des-Arg(10)- binds to and results in increased activity of BDKRB2 protein] which results in increased secretion of 6-Ketoprostaglandin F1 alpha (PMID 29775649)

Effects on cell and tissue processes:
- kallidin, des-Arg(10)- promotes the reaction [Lipopolysaccharides results in increased negative regulation of collagen biosynthetic process], in Heart, Fibroblasts (PMID 29775649)
- kallidin, des-Arg(10)- promotes the reaction [Lipopolysaccharides results in increased positive regulation of nitric oxide biosynthetic process], in Heart, Fibroblasts (PMID 29775649)
- kallidin, des-Arg(10)- promotes the reaction [Lipopolysaccharides results in increased positive regulation of prostaglandin secretion], in Heart, Fibroblasts (PMID 29775649)
- kallidin, des-Arg(10)- promotes the reaction [[Lipopolysaccharides results in increased positive regulation of prostaglandin secretion] which results in increased secretion of 6-Ketoprostaglandin F1 alpha], in Heart, Fibroblasts (PMID 29775649)
